UMP biosynthesis via de novo pathway in Pyrococcus horikoshii (strain ATCC 700860 / DSM 12428 / JCM 9974 / NBRC 100139 / OT-3)

Class: Pyrimidine metabolism

Sub-pathway: (S)-dihydroorotate from bicarbonate
Step 2 of 3: Aspartate carbamoyltransferase catalytic subunit, gene pyrB (PH0720), UniProt O58451, EC 2.1.3.2
  carbamoyl phosphate + L-aspartate = N-carbamoyl-L-aspartate + phosphate + H(+) [RHEA:20013]
  Evidence for the pathway: by sequence model
Step 3 of 3: Dihydroorotase, gene pyrC (PH1963), UniProt O57740, EC 3.5.2.3
  (S)-dihydroorotate + H2O = N-carbamoyl-L-aspartate + H(+) [RHEA:24296]
  Cofactors: Zn(2+)
  Evidence for the pathway: by sequence model

Sub-pathway: orotate from (S)-dihydroorotate (NAD(+) route)
Step 1 of 1: Dihydroorotate dehydrogenase B (NAD(+)), catalytic subunit, gene pyrD (PH1516), UniProt O59185, EC 1.3.1.14
  (S)-dihydroorotate + NAD(+) = orotate + NADH + H(+) [RHEA:13513]
  Cofactors: FMN
  Location: Cytoplasm
Step 1 of 1: Probable dihydroorotate dehydrogenase B (NAD(+)), electron transfer subunit, gene pyrK (PH1965), UniProt O57738
  Cofactors: [2Fe-2S] cluster, FAD
  Function: Responsible for channeling the electrons from the oxidation of dihydroorotate from the FMN redox center in the PyrD type B subunit to the ultimate electron acceptor NAD(+).
  Evidence for the pathway: by sequence model

Sub-pathway: UMP from orotate
Step 1 of 2: Orotate phosphoribosyltransferase, gene pyrE (PH1128), UniProt O58855, EC 2.4.2.10
  orotidine 5'-phosphate + diphosphate = orotate + 5-phospho-alpha-D-ribose 1-diphosphate [RHEA:10380]
  Cofactors: Mg(2+)
  Evidence for the pathway: by sequence model
Step 2 of 2: Orotidine 5'-phosphate decarboxylase, gene pyrF (PH0731), UniProt O58462, EC 4.1.1.23
  orotidine 5'-phosphate + H(+) = UMP + CO2 [RHEA:11596]
